A KEGG ortholog group

The ortholog described above: acidic fibroblast growth factor intracellular-binding protein
KEGG ortholog K26161
Symbol: FIBP

Genes in model organisms
- Homo sapiens (human): FIBP
- Drosophila melanogaster (fruit fly): Fibp
